Organism: Homo sapiens
Source: DisGeNet, disease

Members (6):
ATXN1, FKBP5, ITGAL, MAOA, NPY, PRNP

Category: clinical depression